MNXR97626: DNA (cytosine-5-)-methyltransferase, nucleus

Reaction: L-adenosylselenohomocysteine (MNXM1104119) + DNA 5-methylcytosine (MNXM729220) = L-adenosylselenomethionine (MNXM1104411) + DNA (MNXM634)
Not balanced or not checked.
Compounds:
- L-adenosylselenohomocysteine (MNXM1104119; chebi:77028), C14H20N6O5Se, charge 0, SMILES NC1=NC=NC2=C1N=CN2[C@@H]1O[C@H](C[Se]CC[C@H](N)C(=O)O)[C@@H](O)[C@H]1O
- DNA 5-methylcytosine (MNXM729220; biggM:dna5mtc), C20H32N3O17P3*2, charge 0, SMILES [*][C@H]1C[C@H](OP(=O)(O)OC[C@H]2O[C@@H](N3C=C(C)C(N)=NC3=O)C[C@@H]2OP(=O)(O)OC[C@H]2O[C@@H]([*])C[C@@H]2O)[C@@H](COP(=O)(O)O)O1
- L-adenosylselenomethionine (MNXM1104411; chebi:62227), C15H23N6O5Se, charge 1, SMILES C[Se+](CC[C@H]([NH3+])C(=O)[O-])C[C@H]1O[C@@H](N2C=NC3=C2N=CN=C3N)[C@H](O)[C@@H]1O
- DNA (MNXM634; keggC:C00039), C15H25O13P2*3, charge 0, SMILES [*][C@H]1C[C@H](OP(=O)(O)OC[C@H]2O[C@@H]([*])C[C@@H]2OP(=O)(O)OC[C@H]2O[C@@H]([*])C[C@@H]2O)[C@@H](CO)O1

The same reaction in each source database:
- BiGG DNAMTSEn (DNA (cytosine-5-)-methyltransferase, nucleus): H+ + DNA 5-methylcytosine + Se-Adenosylselenohomocysteine = DNA + Se-Adenosylselenomethionine
